EC 1.14.13.22: cyclohexanone monooxygenase

Other names: cyclohexanone:NADPH:oxygen oxidoreductase (6-hydroxylating, 1,2-lactonizing); cyclohexanone 1,2-monooxygenase; cyclohexanone oxygenase
Class: Oxidoreductases (EC 1.-.-.-) > Acting on paired donors, with incorporation or reduction of molecular oxygen. The oxygen incorporated need not be derived from O2 (EC 1.14.-.-) > With NADH or NADPH as one donor, and incorporation of one atom of oxygen (EC 1.14.13.-)
Reaction catalysed:
- cyclohexanone + NADPH + O2 + H(+) = hexano-6-lactone + NADP(+) + H2O
Rhea reactions: cyclohexanone + NADPH + O2 + H(+) = hexano-6-lactone + NADP(+) + H2O (RHEA:24068)
Comments:
- In the catalytic mechanism of this enzyme, the nucleophilic species that attacks the carbonyl group is a peroxyflavin intermediate that is generated by reaction of the enzyme-bound flavin cofactor with NAD(P)H and oxygen.
- This enzyme is able to catalyze a wide range of oxidative reactions, including enantioselective Baeyer-Villiger reactions, sulfoxidations, amine oxidations and epoxidations.
Cofactors recorded on its proteins: FAD (2)

Swiss-Prot proteins (2 in 2 organisms):
- Acinetobacter johnsonii: chnB (P12015)
- Acinetobacter sp. (strain SE19): chnB (Q9F7E4)
